MNXR201082: reaction in the MetaNetX namespace

Reaction: adenosine 3',5'-bisphosphate (MNXM1103458) + 3-O-{O-3-S-beta-D-GlcA-(1->[3)-alpha-D-Xyl-(1->3)-beta-D-GlcA-(1->](n)-4)-beta-D-Xyl-(1->4)-Rib-ol-P-Rib-ol-P-3-beta-D-GalNAc-(1->3)-beta-D-GlcNAc-(1->4)-O-6-P-alpha-D-Man}-L-Thr-[protein] (MNXM1560844) = 3'-phosphoadenylyl sulfate (MNXM1104555) + 3-O-{beta-D-GlcA-(1->[3)-alpha-D-Xyl-(1->3)-beta-D-GlcA-(1->](n)-4)-beta-D-Xyl-(1->4)-Rib-ol-P-Rib-ol-P-3-beta-D-GalNAc-(1->3)-beta-D-GlcNAc-(1->4)-O-6-P-alpha-D-Man}-L-Thr-[protein] (MNXM1560843)
Not balanced or not checked.
Compounds:
- adenosine 3',5'-bisphosphate (MNXM1103458; chebi:58343), C10H11N5O10P2, charge -4, SMILES NC1=NC=NC2=C1N=CN2[C@@H]1O[C@H](COP(=O)([O-])[O-])[C@@H](OP(=O)([O-])[O-])[C@H]1O
- 3-O-{O-3-S-beta-D-GlcA-(1->[3)-alpha-D-Xyl-(1->3)-beta-D-GlcA-(1->](n)-4)-beta-D-Xyl-(1->4)-Rib-ol-P-Rib-ol-P-3-beta-D-GalNAc-(1->3)-beta-D-GlcNAc-(1->4)-O-6-P-alpha-D-Man}-L-Thr-[protein] (MNXM1560844; rheaP:17487)
- 3'-phosphoadenylyl sulfate (MNXM1104555; chebi:58339), C10H11N5O13P2S, charge -4, SMILES NC1=NC=NC2=C1N=CN2[C@@H]1O[C@H](COP(=O)([O-])OS(=O)(=O)[O-])[C@@H](OP(=O)([O-])[O-])[C@H]1O
- 3-O-{beta-D-GlcA-(1->[3)-alpha-D-Xyl-(1->3)-beta-D-GlcA-(1->](n)-4)-beta-D-Xyl-(1->4)-Rib-ol-P-Rib-ol-P-3-beta-D-GalNAc-(1->3)-beta-D-GlcNAc-(1->4)-O-6-P-alpha-D-Man}-L-Thr-[protein] (MNXM1560843; rheaP:17486)

The same reaction in each source database:
- Rhea 68304: 3-O-{beta-D-GlcA-(1->[3)-alpha-D-Xyl-(1->3)-beta-D-GlcA-(1->](n)-4)-beta-D-Xyl-(1->4)-Rib-ol-P-Rib-ol-P-3-beta-D-GalNAc-(1->3)-beta-D-GlcNAc-(1->4)-O-6-P-alpha-D-Man}-L-Thr-[protein] + 3'-phosphoadenylyl sulfate = 3-O-{O-3-S-beta-D-GlcA-(1->[3)-alpha-D-Xyl-(1->3)-beta-D-GlcA-(1->](n)-4)-beta-D-Xyl-(1->4)-Rib-ol-P-Rib-ol-P-3-beta-D-GalNAc-(1->3)-beta-D-GlcNAc-(1->4)-O-6-P-alpha-D-Man}-L-Thr-[protein] + adenosine 3',5'-bisphosphate + H(+)
